Type: synthetic organic

Targets:
- fibroblast growth factor receptor 1 [FGFR1] (inhibitor, inhibition, family selective; pIC50 8.6; human; PMID 21900693)
- fibroblast growth factor receptor 2 [FGFR2] (inhibitor, inhibition, family selective; pIC50 8.6; human; PMID 21900693)
- fibroblast growth factor receptor 3 [FGFR3] (inhibitor, inhibition, family selective; pIC50 8.2; human; PMID 21900693)
- fibroblast growth factor receptor 4 [FGFR4] (inhibitor, inhibition, family selective; pIC50 8.2; human; PMID 21900693)
- kinase insert domain receptor [KDR] (inhibitor, inhibition; pIC50 8.1; human; PMID 21900693)

Ligand: LY2874455